MNXR192251: D-glucose-6-phosphate phosphate-lyase (2-deoxy-scyllo-inosose-forming)

Reaction: alpha-D-glucose 6-phosphate (MNXM1105855) = 2-deoxy-L-scyllo-inosose (MNXM4287) + phosphate (MNXM9)
Mass and charge balanced.
Compounds:
- alpha-D-glucose 6-phosphate (MNXM1105855; chebi:58225), C6H11O9P, charge -2, SMILES O=P([O-])([O-])OC[C@H]1O[C@H](O)[C@H](O)[C@@H](O)[C@@H]1O
- 2-deoxy-L-scyllo-inosose (MNXM4287; chebi:64796), C6H10O5, charge 0, SMILES O=C1C[C@@H](O)[C@H](O)[C@@H](O)[C@@H]1O
- phosphate (MNXM9; chebi:43474), HO4P, charge -2, SMILES [H]OP(=O)([O-])[O-]
EC numbers: 4.2.3.-

The same reaction in each source database:
- ModelSEED rxn15771 (D-glucose-6-phosphate phosphate-lyase (2-deoxy-scyllo-inosose-forming); R08617): alpha-D-Glucose 6-phosphate = Phosphate + 2-Deoxyinosose
